MNXR173101: (Deoxyribonucleotide)n:5'-phospho-(deoxyribonucleotide)m ligase (AMP-forming, NMN-forming)

Reaction: beta-nicotinamide D-ribonucleotide + DNA + AMP = DNA 5'-phosphate + NAD(+)
Not balanced or not checked.
Compounds:
- beta-nicotinamide D-ribonucleotide (MNXM355; chebi:14649), C11H14N2O8P, charge -1, SMILES NC(=O)C1=C[N+]([C@@H]2O[C@H](COP(=O)([O-])[O-])[C@@H](O)[C@H]2O)=CC=C1
- DNA (MNXM634; keggC:C00039), C15H25O13P2*3, charge 0, SMILES [*][C@H]1C[C@H](OP(=O)(O)OC[C@H]2O[C@@H]([*])C[C@@H]2OP(=O)(O)OC[C@H]2O[C@@H]([*])C[C@@H]2O)[C@@H](CO)O1
- AMP (MNXM728294; chebi:456215), C10H12N5O7P, charge -2, SMILES NC1=NC=NC2=C1N=CN2[C@@H]1O[C@H](COP(=O)([O-])[O-])[C@@H](O)[C@H]1O
- DNA 5'-phosphate (MNXM51416; seedM:cpd11703)
- NAD(+) (MNXM8; chebi:57540), C21H26N7O14P2, charge -1, SMILES NC(=O)C1=CC=C[N+]([C@@H]2O[C@H](COP(=O)([O-])OP(=O)([O-])OC[C@H]3O[C@@H](N4C=NC5=C4N=CN=C5N)[C@H](O)[C@@H]3O)[C@@H](O)[C@H]2O)=C1
EC numbers: 6.5.1.2 (DNA ligase (NAD(+)))

The same reaction in each source database:
- ModelSEED rxn15043 ((Deoxyribonucleotide)n:5'-phospho-(deoxyribonucleotide)m ligase (AMP-forming, NMN-forming); R00382): NAD + DNA 5'-phosphate = AMP + Nicotinamide ribonucleotide + DNA
